pyruvate oxidase (CoA-acetylating)
Rhea reaction RHEA:21912

Enzyme classification: EC 1.2.3.6, pyruvate oxidase (CoA-acetylating)
Equation: pyruvate + CoA + O2 + H(+) = acetyl-CoA + H2O2 + CO2
Left side:
- pyruvate: CHEBI:15361; formula C3H3O3, charge -1; SMILES CC(=O)C(=O)[O-]
- CoA [coenzyme A(4−)]: CHEBI:57287; formula C21H32N7O16P3S, charge -4; SMILES CC(C)(COP(=O)([O-])OP(=O)([O-])OC[C@H]1O[C@@H](n2cnc3c(N)ncnc32)[C@H](O)[C@@H]1OP(=O)([O-])[O-])[C@@H](O)C(=O)NCCC(=O)NCCS
- O2 [dioxygen]: CHEBI:15379; formula O2, charge 0; SMILES O=O
- H(+) [hydron]: CHEBI:15378; formula H, charge 1; SMILES [H+]
Right side:
- acetyl-CoA [acetyl-CoA(4−)]: CHEBI:57288; formula C23H34N7O17P3S, charge -4; SMILES CC(=O)SCCNC(=O)CCNC(=O)[C@H](O)C(C)(C)COP(=O)([O-])OP(=O)([O-])OC[C@H]1O[C@@H](n2cnc3c(N)ncnc32)[C@H](O)[C@@H]1OP(=O)([O-])[O-]
- H2O2 [hydrogen peroxide]: CHEBI:16240; formula H2O2, charge 0; SMILES OO
- CO2 [carbon dioxide]: CHEBI:16526; formula CO2, charge 0; SMILES O=C=O
Reaction SMILES (left to right): CC(=O)C(=O)[O-].CC(C)(COP(=O)([O-])OP(=O)([O-])OC[C@H]1O[C@@H](N2C=NC3=C2N=CN=C3N)[C@H](O)[C@@H]1OP(=O)([O-])[O-])[C@@H](O)C(=O)NCCC(=O)NCCS.O=O.[H+]>>CC(=O)SCCNC(=O)CCNC(=O)[C@H](O)C(C)(C)COP(=O)([O-])OP(=O)([O-])OC[C@H]1O[C@@H](N2C=NC3=C2N=CN=C3N)[C@H](O)[C@@H]1OP(=O)([O-])[O-].[H]OO[H].O=C=O
Status: approved, chemically balanced.
Gene Ontology function: GO:0050244 pyruvate oxidase (CoA-acetylating) activity
Cross-references: MetaCyc PYRUVATE-OXIDASE-COA-ACETYLATING-RXN; KEGG R00211

Literature: PMID:167776, PMID:13076
